Prolactin and endocrine therapy resistance in breast cancer: The next potential hope for breast cancer treatment
Prolactin and endocrine therapy resistance in breast cancer: The next potential hope for breast cancer treatment. Yuan Li, et al. J Cell Mol Med. 2021 Nov;25(22):10327-10348. PMC8581311, F7

Pathway circuitry dictates therapeutic response. (A) For tumours with defined genetic lesions, the ability to overcome a given targeted therapeutic lies in whether or not they need to acquire a secondary genetic mutation to overcome the effect of the drug on critical downstream biochemical effectors that are required for continued tumour cell growth, or whether they can simply upregulate existing alternative routes that lead to effectors already expressed in those cells. So, the drug places selection pressure to ramp up existing bypass routes. If there are no such routes to the critical downstream effectors, a specific mutation to upregulate those alternative routes or bypass the drug are required. In this example, a critical target for tumour cell growth and survival is the activation of eIF4E and HIF. Tumours with initiating mutations in RTKs, Ras or Raf have multiple routes to signal to eIF4E and HIF, so blocking mTOR with rapamycin does not inhibit these tumours. (B) In contrast, tumours with initiating lesions in PI(3)K or more direct regulators of mTOR (such as LKB1 and TSC) do not have alternative routes to activate eIF4E and HIF. Hence these tumours show greater response to rapamycin. (C) Similarly, the expression and use of specific adaptor proteins that enhance certain arms of pathway signalling will dictate the therapeutic response. In the example shown, human lung tumours expressing epidermal‐growth‐factor receptor (EGFR) are targeted with anti‐EGFR drugs such as Iressa or Tarceva. In tumours expressing the ERBB3 heterodimerization partner, EGFR efficiently enhances PI(3)K activation through a number of PI(3)K‐binding sites in ERBB3. (D) In tumours that lack ERBB3, PI(3)K is still activated by a number of other routes, including adaptors such as insulin receptor substrate 1 (IRS1). Reprinted from []. Copyright© 2006, Nature

Automatic matches of the figure's words to Homo sapiens gene names (unchecked): EGFR, EIF4E, ERBB3, IRS1
